Transport, Inner Membrane in Escherichia coli O26:H11 str. 11368 (part 3 of 3)
Subsystem of iECO26_1355, a genome-scale metabolic model of Escherichia coli O26:H11 str. 11368. It holds 329 reactions and 241 genes.

219. Phosphatidylglycerophosphate transport via ABC system (n-C14:0, periplasm) (PGP140abcpp)
   ATP [cytosol] + H2O [cytosol] + Phosphatidylglycerophosphate (ditetradecanoyl, n-C14:0) [cytosol] => ADP [cytosol] + H+ [cytosol] + Phosphatidylglycerophosphate (ditetradecanoyl, n-C14:0) [periplasm] + Phosphate [cytosol]
   Genes: msbA [ECO26_1040]

220. Phosphatidylglycerophosphate transport via ABC system (n-C14:1, periplasm) (PGP141abcpp)
   ATP [cytosol] + H2O [cytosol] + Phosphatidylglycerophosphate (ditetradec-7-enoyl, n-C14:1) [cytosol] => ADP [cytosol] + H+ [cytosol] + Phosphatidylglycerophosphate (ditetradec-7-enoyl, n-C14:1) [periplasm] + Phosphate [cytosol]
   Genes: msbA [ECO26_1040]

221. Phosphatidylglycerophosphate transport via ABC system (n-C16:0, periplasm) (PGP160abcpp)
   ATP [cytosol] + H2O [cytosol] + Phosphatidylglycerophosphate (dihexadecanoyl, n-C16:0) [cytosol] => ADP [cytosol] + H+ [cytosol] + Phosphatidylglycerophosphate (dihexadecanoyl, n-C16:0) [periplasm] + Phosphate [cytosol]
   Genes: msbA [ECO26_1040]

222. Phosphatidylglycerophosphate transport via ABC system (n-C16:1, periplasm) (PGP161abcpp)
   ATP [cytosol] + H2O [cytosol] + Phosphatidylglycerophosphate (dihexadec-9-enoyl, n-C16:1) [cytosol] => ADP [cytosol] + H+ [cytosol] + Phosphatidylglycerophosphate (dihexadec-9-enoyl, n-C16:1) [periplasm] + Phosphate [cytosol]
   Genes: msbA [ECO26_1040]

223. Phosphatidylglycerol transport via ABC system (n-C16:1, periplasm) (PG161abcpp)
   ATP [cytosol] + H2O [cytosol] + Phosphatidylglycerol (dihexadec-9-enoyl, n-C16:1) [cytosol] => ADP [cytosol] + H+ [cytosol] + Phosphatidylglycerol (dihexadec-9-enoyl, n-C16:1) [periplasm] + Phosphate [cytosol]
   Genes: msbA [ECO26_1040]

224. Phosphatidylglycerol transport via ABC system (n-C18:0, periplasm) (PG180abcpp)
   ATP [cytosol] + H2O [cytosol] + Phosphatidylglycerol (dioctadecanoyl, n-C18:0) [cytosol] => ADP [cytosol] + H+ [cytosol] + Phosphatidylglycerol (dioctadecanoyl, n-C18:0) [periplasm] + Phosphate [cytosol]
   Genes: msbA [ECO26_1040]

225. Phosphatidylglycerol transport via ABC system (n-C18:1, periplasm) (PG181abcpp)
   ATP [cytosol] + H2O [cytosol] + Phosphatidylglycerol (dioctadec-11-enoyl, n-C18:1) [cytosol] => ADP [cytosol] + H+ [cytosol] + Phosphatidylglycerol (dioctadec-11-enoyl, n-C18:1) [periplasm] + Phosphate [cytosol]
   Genes: msbA [ECO26_1040]

226. Phosphatidylglycerophosphate transport via ABC system (n-C18:0, periplasm) (PGP180abcpp)
   ATP [cytosol] + H2O [cytosol] + Phosphatidylglycerophosphate (dioctadecanoyl, n-C18:0) [cytosol] => ADP [cytosol] + H+ [cytosol] + Phosphatidylglycerophosphate (dioctadecanoyl, n-C18:0) [periplasm] + Phosphate [cytosol]
   Genes: msbA [ECO26_1040]

227. Phosphatidylglycerophosphate transport via ABC system (n-C18:1, periplasm) (PGP181abcpp)
   ATP [cytosol] + H2O [cytosol] + Phosphatidylglycerophosphate (dioctadec-11-enoyl, n-C18:1) [cytosol] => ADP [cytosol] + H+ [cytosol] + Phosphatidylglycerophosphate (dioctadec-11-enoyl, n-C18:1) [periplasm] + Phosphate [cytosol]
   Genes: msbA [ECO26_1040]

228. Protoheme transport via ABC system (periplasm) (PHEMEabcpp), EC 3.6.3.41
   ATP [cytosol] + H2O [cytosol] + Protoheme [cytosol] => ADP [cytosol] + H+ [cytosol] + Protoheme [periplasm] + Phosphate [cytosol]
   Genes: ccmA [ECO26_3127] and ccmB [ECO26_3126] and ccmC [ECO26_3125] and ccmD [ECO26_3124] and ccmE [ECO26_3123]

229. 3-phenylpropionate transport via proton symport, reversible (periplasm) (PPPNt2rpp)
   H+ [periplasm] + Phenylpropanoate [periplasm] <=> H+ [cytosol] + Phenylpropanoate [cytosol]
   Genes: hcaT [ECO26_3583]

230. L-phenylalanine reversible transport via proton symport (periplasm) (PHEt2rpp)
   H+ [periplasm] + L-Phenylalanine [periplasm] <=> H+ [cytosol] + L-Phenylalanine [cytosol]
   Genes: yddG [ECO26_2071] or aroP [ECO26_0114] or pheP [ECO26_0648]

231. Pantothenate sodium symporter (periplasm) (PNTOt4pp)
   Sodium [periplasm] + (R)-Pantothenate [periplasm] => Sodium [cytosol] + (R)-Pantothenate [cytosol]
   Genes: panF [ECO26_4364]

232. Propanal transport via channel (periplasm) (PPALtpp)
   Propanal [cytosol] <=> Propanal [periplasm]

233. Na+/Propionate symporter (periplasm) (PPAt4pp)
   Sodium [periplasm] + Propionate (n-C3:0) [periplasm] => Sodium [cytosol] + Propionate (n-C3:0) [cytosol]
   Genes: putP [ECO26_1253]

234. Pyridoxamine import (PYDAMtpp)
   Pyridoxamine [periplasm] => Pyridoxamine [cytosol]

235. Pyridoxine import (PYDXNtpp)
   Pyridoxine [periplasm] => Pyridoxine [cytosol]

236. Pyridoxal import (PYDXtpp)
   Pyridoxal [periplasm] => Pyridoxal [cytosol]

237. Quinate transport (periplasm) (QUIN2tpp)
   Quinate [periplasm] <=> Quinate [cytosol]

238. D-ribose transport via ABC system (periplasm) (RIBabcpp), EC 3.6.3.17
   ATP [cytosol] + H2O [cytosol] + D-Ribose [periplasm] => ADP [cytosol] + H+ [cytosol] + Phosphate [cytosol] + D-Ribose [cytosol]
   Genes: (yjfF [ECO26_5398] and ytfQ [ECO26_5395] and ytfR [ECO26_5396] and ytfT [ECO26_5397]) or (rbsA [ECO26_4829] and rbsB [ECO26_4827] and rbsC [ECO26_4828] and rbsD [ECO26_4830])

239. D-sorbitol transport via PEP:Pyr PTS (periplasm) (SBTptspp)
   Phosphoenolpyruvate [cytosol] + D-Sorbitol [periplasm] => Pyruvate [cytosol] + D-Sorbitol 6-phosphate [cytosol]
   Genes: ptsH [ECO26_3468] and ptsI [ECO26_3469] and srlA [ECO26_3765] and srlB [ECO26_3767] and srlE [ECO26_3766]

240. L-rhamnose transport via proton symport (periplasm) (RMNtpp)
   H+ [periplasm] + L-Rhamnose [periplasm] => H+ [cytosol] + L-Rhamnose [cytosol]
   Genes: rhaT [ECO26_4677]

241. Sucrose transport via PEP:Pyr  (periplasm) (SUCptspp)
   Phosphoenolpyruvate [cytosol] + Sucrose [periplasm] => Pyruvate [cytosol] + Sucrose 6-phosphate [cytosol]
   Genes: crr [ECO26_3470] and murP [ECO26_3481] and ptsH [ECO26_3468] and ptsI [ECO26_3469]

242. Sulfoacetate transport via ABC system (periplasm) (SULFACabcpp)
   ATP [cytosol] + H2O [cytosol] + Sulfoacetate [periplasm] => ADP [cytosol] + H+ [cytosol] + Phosphate [cytosol] + Sulfoacetate [cytosol]
   Genes: ssuA [ECO26_1063] and ssuB [ECO26_1060] and ssuC [ECO26_1061]

243. L-serine reversible transport via proton symport (periplasm) (SERt2rpp)
   H+ [periplasm] + L-Serine [periplasm] <=> H+ [cytosol] + L-Serine [cytosol]
   Genes: sdaC [ECO26_3866] or tdcC [ECO26_4221]

244. L-serine via sodium symport (periplasm) (SERt4pp)
   Sodium [periplasm] + L-Serine [periplasm] => Sodium [cytosol] + L-Serine [cytosol]
   Genes: sstT [ECO26_4192]

245. Shikimate transport in via proton symport (periplasm) (SKMt2pp)
   H+ [periplasm] + Shikimate [periplasm] => H+ [cytosol] + Shikimate [cytosol]
   Genes: shiA [ECO26_2874]

246. D-tartrate transport via proton symport (3 H) (periplasm) (TARTt2_3pp)
   3 H+ [periplasm] + D-tartrate [periplasm] => 3 H+ [cytosol] + D-tartrate [cytosol]
   Genes: dcuB [ECO26_5235]

247. L-Prolinylglycine (Pro-Gly) transport via ABC system (periplasm) (PROGLYabcpp)
   ATP [cytosol] + H2O [cytosol] + L-Prolinylglycine [periplasm] => ADP [cytosol] + H+ [cytosol] + Phosphate [cytosol] + L-Prolinylglycine [cytosol]
   Genes: dppA [ECO26_4638] and dppB [ECO26_4637] and dppC [ECO26_4636] and dppD [ECO26_4635] and dppF [ECO26_4634]

248. Taurine transport via ABC system (periplasm) (TAURabcpp), EC 3.6.3.36
   ATP [cytosol] + H2O [cytosol] + Taurine [periplasm] => ADP [cytosol] + H+ [cytosol] + Phosphate [cytosol] + Taurine [cytosol]
   Genes: tauA [ECO26_0398] and tauB [ECO26_0399] and tauC [ECO26_0400]

249. Thiol:disulfide reductase (DsbC) (TDSR1)
   Protein disulfide isomerase II (oxidized) [periplasm] + Fused thiol:disulfide interchange protein (reduced) [cytosol] => Protein disulfide isomerase II (reduced) [periplasm] + Fused thiol:disulfide interchange protein (oxidized) [cytosol]
   Genes: dsbC [ECO26_3982] and dipZ [ECO26_5302]

250. Thiol:disulfide reductase (DsbG) (TDSR2)
   Fused thiol:disulfide interchange protein (reduced) [cytosol] + Periplasmic disulfide isomerase/thiol-disulphide oxidase (oxidized) [periplasm] => Fused thiol:disulfide interchange protein (oxidized) [cytosol] + Periplasmic disulfide isomerase/thiol-disulphide oxidase (reduced) [periplasm]
   Genes: dipZ [ECO26_5302] and dsbG [ECO26_0680]

251. Thymidine transport in via proton symport (periplasm) (THMDt2pp_copy1)
   H+ [periplasm] + Thymidine [periplasm] => H+ [cytosol] + Thymidine [cytosol]
   Genes: nupC [ECO26_3452] or nupG [ECO26_4066]

252. Thymidine transport in via proton symport (periplasm) (THMDt2pp_copy2)
   H+ [periplasm] + Thymidine [periplasm] <=> H+ [cytosol] + Thymidine [cytosol]
   Genes: xapB [ECO26_3458]

253. Thiamine transport via ABC system (periplasm) (THMabcpp)
   ATP [cytosol] + H2O [cytosol] + Thiamin [periplasm] => ADP [cytosol] + H+ [cytosol] + Phosphate [cytosol] + Thiamin [cytosol]
   Genes: tbpA [ECO26_0070] and thiP [ECO26_0069] and thiQ [ECO26_0068]

254. L-proline transport via ABC system (periplasm) (PROabcpp)
   ATP [cytosol] + H2O [cytosol] + L-Proline [periplasm] => ADP [cytosol] + H+ [cytosol] + Phosphate [cytosol] + L-Proline [cytosol]
   Genes: proV [ECO26_3746] and proW [ECO26_3747] and proX [ECO26_3748]

255. L-proline reversible transport via proton symport (periplasm) (PROt2rpp)
   H+ [periplasm] + L-Proline [periplasm] <=> H+ [cytosol] + L-Proline [cytosol]
   Genes: proP [ECO26_5223]

256. Na+/Proline-L symporter (periplasm) (PROt4pp)
   Sodium [periplasm] + L-Proline [periplasm] => Sodium [cytosol] + L-Proline [cytosol]
   Genes: putP [ECO26_1253]

257. Thymine transport out via proton antiport (periplasm) (THYMt3pp)
   H+ [periplasm] + Thymine [cytosol] => H+ [cytosol] + Thymine [periplasm]

258. L-tyrosine reversible transport via proton symport (periplasm) (TYRt2rpp)
   H+ [periplasm] + L-Tyrosine [periplasm] <=> H+ [cytosol] + L-Tyrosine [cytosol]
   Genes: yddG [ECO26_2071] or tyrP [ECO26_2756] or aroP [ECO26_0114] or pheP [ECO26_0648]

259. Psicoselysine transport via proton symport (periplasm) (PSCLYSt2pp)
   H+ [periplasm] + Psicoselysine [periplasm] => H+ [cytosol] + Psicoselysine [cytosol]
   Genes: frlA [ECO26_4459]

260. Trehalose transport via PEP:Pyr PTS (periplasm) (TREptspp), EC 2.7.1.69
   Phosphoenolpyruvate [cytosol] + Trehalose [periplasm] => Pyruvate [cytosol] + Alpha,alpha'-Trehalose 6-phosphate [cytosol]
   Genes: crr [ECO26_3470] and ptsH [ECO26_3468] and ptsI [ECO26_3469] and treB

261. L-tryptophan reversible transport via proton symport (periplasm) (TRPt2rpp)
   H+ [periplasm] + L-Tryptophan [periplasm] <=> H+ [cytosol] + L-Tryptophan [cytosol]
   Genes: mtr [ECO26_4267] or tnaB [ECO26_4873] or yddG [ECO26_2071] or aroP [ECO26_0114]

262. Urea transport via facilitate diffusion (periplasm) (UREAtpp)
   Urea [periplasm] <=> Urea [cytosol]
   Genes: glpF [ECO26_4658]

263. Uridine transport in via proton symport (periplasm) (URIt2pp_copy1)
   H+ [periplasm] + Uridine [periplasm] => H+ [cytosol] + Uridine [cytosol]
   Genes: nupC [ECO26_3452] or nupG [ECO26_4066]

264. Uridine transport in via proton symport (periplasm) (URIt2pp_copy2)
   H+ [periplasm] + Uridine [periplasm] <=> H+ [cytosol] + Uridine [cytosol]
   Genes: xapB [ECO26_3458]

265. Uracil transport in via proton symport (periplasm) (URAt2pp_copy1)
   H+ [periplasm] + Uracil [periplasm] => H+ [cytosol] + Uracil [cytosol]
   Genes: uraA [ECO26_3544]

266. Uracil transport in via proton symport (periplasm) (URAt2pp_copy2)
   H+ [periplasm] + Uracil [periplasm] <=> H+ [cytosol] + Uracil [cytosol]
   Genes: ycdG [ECO26_1244]

267. L-valine transport via ABC system (periplasm) (VALabcpp)
   ATP [cytosol] + H2O [cytosol] + L-Valine [periplasm] => ADP [cytosol] + H+ [cytosol] + Phosphate [cytosol] + L-Valine [cytosol]
   Genes: livF [ECO26_4541] and livG [ECO26_4542] and livH [ECO26_4544] and livJ [ECO26_4547] and livM [ECO26_4543]

268. L-valine reversible transport via proton symport (periplasm) (VALt2rpp)
   H+ [periplasm] + L-Valine [periplasm] <=> H+ [cytosol] + L-Valine [cytosol]
   Genes: brnQ [ECO26_0433] or (ygaH [ECO26_3751] and ygaZ [ECO26_3750])

269. Xanthine transport in via proton symport (periplasm) (XANt2pp)
   H+ [periplasm] + Xanthine [periplasm] => H+ [cytosol] + Xanthine [cytosol]
   Genes: yicE [ECO26_4945] or ygfO [ECO26_3971]

270. Xanthine reversible transport (periplasm) (XANtpp)
   Xanthine [periplasm] <=> Xanthine [cytosol]

271. Xanthosine transport via proton symport (periplasm) (XTSNt2rpp)
   H+ [periplasm] + Xanthosine [periplasm] <=> H+ [cytosol] + Xanthosine [cytosol]
   Genes: xapB [ECO26_3458]

272. L-xylulose transport in via proton symport (periplasm) (XYLUt2pp)
   H+ [periplasm] + L-Xylulose [periplasm] => H+ [cytosol] + L-Xylulose [cytosol]
   Genes: yiaM [ECO26_5024] and yiaN [ECO26_5023] and yiaO [ECO26_5022]

273. D-xylose transport via ABC system (periplasm) (XYLabcpp)
   ATP [cytosol] + H2O [cytosol] + D-Xylose [periplasm] => ADP [cytosol] + H+ [cytosol] + Phosphate [cytosol] + D-Xylose [cytosol]
   Genes: xylF [ECO26_5035] and xylG [ECO26_5034] and xylH [ECO26_5033]

274. D-xylose transport in via proton symport (periplasm) (XYLt2pp)
   H+ [periplasm] + D-Xylose [periplasm] => H+ [cytosol] + D-Xylose [cytosol]
   Genes: xylE [ECO26_5146]

275. 1-deoxy-d-xyluose transport (DXYLUDtpp)
   1-deoxy-D-xylulose [periplasm] + H+ [periplasm] => 1-deoxy-D-xylulose [cytosol] + H+ [cytosol]

276. Hexanoate transport via proton symport, reversible (periplasm) (HEXt2rpp)
   H+ [periplasm] + Hexanoate (n-C6:0) [periplasm] <=> H+ [cytosol] + Hexanoate (n-C6:0) [cytosol]

277. 4-hydroxy-L-threonine transport (4HTHRtrpp)
   4-Hydroxy-L-threonine [periplasm] + H+ [periplasm] <=> 4-Hydroxy-L-threonine [cytosol] + H+ [cytosol]
   Genes: tdcC [ECO26_4221]

278. Putrescine transport via ABC system (periplasm) (PTRCabcpp), EC 3.6.3.31
   ATP [cytosol] + H2O [cytosol] + Putrescine [periplasm] => ADP [cytosol] + H+ [cytosol] + Phosphate [cytosol] + Putrescine [cytosol]
   Genes: (potF [ECO26_0981] and potG [ECO26_0982] and potH [ECO26_0983] and potI [ECO26_0984]) or (potA [ECO26_1643] and potB [ECO26_1642] and potC [ECO26_1457] and potD [ECO26_1456]) or (ydcS [ECO26_2039] and ydcT [ECO26_2040] and ydcU [ECO26_2041] and ydcV [ECO26_2042])

279. Putrescine/ornithine antiporter (periplasm) (PTRCORNt7pp)
   Ornithine [cytosol] + Putrescine [periplasm] <=> Ornithine [periplasm] + Putrescine [cytosol]
   Genes: potE [ECO26_0754]

280. Arginine/ornithine antiporter (periplasm) (ARGORNt7pp)
   L-Arginine [periplasm] + Ornithine [cytosol] <=> L-Arginine [cytosol] + Ornithine [periplasm]
   Genes: ydgI [ECO26_2333]

281. Arginine/agmatine antiport (periplasm) (ARGAGMt7pp)
   Agmatine [cytosol] + L-Arginine [periplasm] <=> Agmatine [periplasm] + L-Arginine [cytosol]
   Genes: adiC [ECO26_5227]

282. L-arginine transport out via proton antiport (cytoplasm to periplasm) (ARGt3pp)
   L-Arginine [cytosol] + H+ [periplasm] => L-Arginine [periplasm] + H+ [cytosol]
   Genes: argO [ECO26_4010]

283. L-arginine transport via ABC system (periplasm) (ARGabcpp), EC 3.6.3.21
   L-Arginine [periplasm] + ATP [cytosol] + H2O [cytosol] => ADP [cytosol] + L-Arginine [cytosol] + H+ [cytosol] + Phosphate [cytosol]
   Genes: (argT [ECO26_3298] and hisM [ECO26_3295] and hisP [ECO26_3294] and hisQ [ECO26_3296]) or (artI [ECO26_0990] and artJ [ECO26_0987] and artM [ECO26_0988] and artP [ECO26_0991] and artQ [ECO26_0989])

284. Ornithine transport via ABC system (periplasm) (ORNabcpp), EC 3.6.3.21
   ATP [cytosol] + H2O [cytosol] + Ornithine [periplasm] => ADP [cytosol] + H+ [cytosol] + Ornithine [cytosol] + Phosphate [cytosol]
   Genes: argT [ECO26_3298] and hisM [ECO26_3295] and hisP [ECO26_3294] and hisQ [ECO26_3296]

285. Putrescine transport in via proton symport (PTRCt2pp)
   H+ [periplasm] + Putrescine [periplasm] => H+ [cytosol] + Putrescine [cytosol]
   Genes: puuP [ECO26_1863] or potE [ECO26_0754]

286. N-Acetyl-D-galactosamine transport via PEP:Pyr PTS  (periplasm) (ACGALptspp)
   N-Acetyl-D-galactosamine [periplasm] + Phosphoenolpyruvate [cytosol] => N Acetyl D galactosamine 6 phosphate [cytosol] + Pyruvate [cytosol]
   Genes: agaV [ECO26_4236] and agaW [ECO26_4237] and ECO26_4238 and ECO26_4239 and agaA [ECO26_4240]

287. L-arabinose transport via ABC system (periplasm) (ARBabcpp), EC 3.6.3.17
   L-Arabinose [periplasm] + ATP [cytosol] + H2O [cytosol] => ADP [cytosol] + L-Arabinose [cytosol] + H+ [cytosol] + Phosphate [cytosol]
   Genes: araF [ECO26_2750] and araG [ECO26_2749] and araH [ECO26_2748]

288. L-arabinose transport via proton symport (periplasm) (ARBt2rpp)
   L-Arabinose [periplasm] + H+ [periplasm] <=> L-Arabinose [cytosol] + H+ [cytosol]
   Genes: araE [ECO26_3914]

289. L-arabinose transport via proton antiport (periplasm) (ARBt3ipp)
   L-Arabinose [cytosol] + H+ [periplasm] => L-Arabinose [periplasm] + H+ [cytosol]
   Genes: ydeA [ECO26_2130]

290. Citrate transport out via proton antiport (periplasm) (CITt3pp)
   Citrate [cytosol] + H+ [periplasm] => Citrate [periplasm] + H+ [cytosol]

291. Citrate transport via succinate antiport (periplasm) (CITt7pp)
   Citrate [periplasm] + Succinate [cytosol] => Citrate [cytosol] + Succinate [periplasm]
   Genes: citT [ECO26_0687]

292. Tartrate/succinate antiporter (periplasm) (TARTRt7pp)
   Succinate [cytosol] + L-tartrate [periplasm] <=> Succinate [periplasm] + L-tartrate [cytosol]
   Genes: ygjE [ECO26_4165]

293. Succinate transport via proton symport (2 H) (periplasm) (SUCCt2_2pp)
   2 H+ [periplasm] + Succinate [periplasm] => 2 H+ [cytosol] + Succinate [cytosol]
   Genes: dctA [ECO26_4618]

294. Succinate:D-tartrate antiporter (periplasm) (SUCTARTtpp)
   Succinate [cytosol] + D-tartrate [periplasm] => Succinate [periplasm] + D-tartrate [cytosol]
   Genes: dcuB [ECO26_5235] Closed in the default model.

295. Succintate transport via proton symport (3 H) (periplasm) (SUCCt2_3pp)
   3 H+ [periplasm] + Succinate [periplasm] => 3 H+ [cytosol] + Succinate [cytosol]
   Genes: dcuB [ECO26_5235] or dcuA [ECO26_5304]

296. Succinate:aspartate antiporter (periplasm) (SUCASPtpp)
   L-Aspartate [periplasm] + Succinate [cytosol] => L-Aspartate [cytosol] + Succinate [periplasm]
   Genes: dcuA [ECO26_5304] or dcuB [ECO26_5235] or dcuC [ECO26_0696] Closed in the default model.

297. Succinate transport out via proton antiport (periplasm) (SUCCt3pp)
   H+ [periplasm] + Succinate [cytosol] => H+ [cytosol] + Succinate [periplasm]

298. Succinate:fumarate antiporter (periplasm) (SUCFUMtpp)
   Fumarate [periplasm] + Succinate [cytosol] => Fumarate [cytosol] + Succinate [periplasm]
   Genes: dcuB [ECO26_5235] or dcuC [ECO26_0696] or dcuA [ECO26_5304] Closed in the default model.

299. Succinate:malate antiporter (periplasm) (SUCMALtpp)
   L-Malate [periplasm] + Succinate [cytosol] => L-Malate [cytosol] + Succinate [periplasm]
   Genes: dcuA [ECO26_5304] or dcuB [ECO26_5235] or dcuC [ECO26_0696] Closed in the default model.

300. L-malate transport out via proton antiport (periplasm) (MALt3pp)
   H+ [periplasm] + L-Malate [cytosol] => H+ [cytosol] + L-Malate [periplasm]

301. Malate transport via proton symport (2 H) (periplasm) (MALt2_2pp)
   2 H+ [periplasm] + L-Malate [periplasm] => 2 H+ [cytosol] + L-Malate [cytosol]
   Genes: dctA [ECO26_4618]

302. Malate transport via proton symport (3 H) (periplasm) (MALt2_3pp)
   3 H+ [periplasm] + L-Malate [periplasm] => 3 H+ [cytosol] + L-Malate [cytosol]
   Genes: dcuB [ECO26_5235] or dcuA [ECO26_5304]

303. Lysine/Cadaverine antiporter (periplasm) (CADVtpp)
   1,5-Diaminopentane [cytosol] + H+ [periplasm] + L-Lysine [periplasm] => 1,5-Diaminopentane [periplasm] + H+ [cytosol] + L-Lysine [cytosol]
   Genes: cadB [ECO26_5244]

304. L-lysine transport out via proton antiport (cytoplasm to periplasm) (LYSt3pp)
   H+ [periplasm] + L-Lysine [cytosol] => H+ [cytosol] + L-Lysine [periplasm]
   Genes: argO [ECO26_4010]

305. L-lysine transport via ABC system (periplasm) (LYSabcpp), EC 3.6.3.21
   ATP [cytosol] + H2O [cytosol] + L-Lysine [periplasm] => ADP [cytosol] + H+ [cytosol] + L-Lysine [cytosol] + Phosphate [cytosol]
   Genes: argT [ECO26_3298] and hisM [ECO26_3295] and hisP [ECO26_3294] and hisQ [ECO26_3296]

306. L-lysine transport in via proton symport (periplasm) (LYSt2pp)
   H+ [periplasm] + L-Lysine [periplasm] => H+ [cytosol] + L-Lysine [cytosol]
   Genes: lysP [ECO26_3068]

307. D-carnitine transport via ABC system (periplasm) (CRNDabcpp)
   ATP [cytosol] + D-Carnitine [periplasm] + H2O [cytosol] => ADP [cytosol] + D-Carnitine [cytosol] + H+ [cytosol] + Phosphate [cytosol]
   Genes: proV [ECO26_3746] and proW [ECO26_3747] and proX [ECO26_3748]

308. D-carnitine outward transport (H+ antiport) (CRNDt2rpp)
   D-Carnitine [periplasm] + H+ [periplasm] <=> D-Carnitine [cytosol] + H+ [cytosol]
   Genes: proP [ECO26_5223]

309. L-carnitine/D-carnitine antiporter (periplasm) (CRNt8pp)
   D-Carnitine [cytosol] + L-Carnitine [periplasm] => D-Carnitine [periplasm] + L-Carnitine [cytosol]
   Genes: caiT [ECO26_0041]

310. Formate transport via proton symport (uptake only, periplasm) (FORt2pp)
   Formate [periplasm] + H+ [periplasm] => Formate [cytosol] + H+ [cytosol]
   Genes: focA [ECO26_1030] or focB [ECO26_3539]

311. Formate transport via diffusion (cytoplasm to periplasm) (FORtppi)
   Formate [cytosol] => Formate [periplasm]
   Genes: focA [ECO26_1030] or focB [ECO26_3539]

312. L-cysteine export via ABC system (cytoplasm to periplasm) (CYSabc2pp), EC 3.6.3.21
   ATP [cytosol] + L-Cysteine [cytosol] + H2O [cytosol] => ADP [cytosol] + L-Cysteine [periplasm] + H+ [cytosol] + Phosphate [cytosol]
   Genes: cydC [ECO26_1012] and cydD [ECO26_1013]

313. L-cysteine uptake via ABC system (periplasm) (CYSabcpp), EC 3.6.3.21
   ATP [cytosol] + L-Cysteine [periplasm] + H2O [cytosol] => ADP [cytosol] + L-Cysteine [cytosol] + H+ [cytosol] + Phosphate [cytosol]

314. L-cysteine export via facilitated transport (CYStpp)
   L-Cysteine [cytosol] => L-Cysteine [periplasm]
   Genes: yfiK [ECO26_3625] or eamA [ECO26_2141]

315. Glutathione export via ABC system (cytoplasm to periplasm) (GTHRDabc2pp)
   ATP [cytosol] + Reduced glutathione [cytosol] + H2O [cytosol] => ADP [cytosol] + Reduced glutathione [periplasm] + H+ [cytosol] + Phosphate [cytosol]
   Genes: cydC [ECO26_1012] and cydD [ECO26_1013]

316. Reduced glutathione via ABC system (periplasm) (GTHRDabcpp)
   ATP [cytosol] + Reduced glutathione [periplasm] + H2O [cytosol] => ADP [cytosol] + Reduced glutathione [cytosol] + H+ [cytosol] + Phosphate [cytosol]
   Genes: gsiA [ECO26_0956] and gsiB [ECO26_0957] and gsiC [ECO26_0958] and gsiD [ECO26_0959]

317. Melibiose transport in via symport (periplasm) (MELIBt2pp)
   H+ [periplasm] + Melibiose [periplasm] => H+ [cytosol] + Melibiose [cytosol]
   Genes: melB [ECO26_5232]

318. Melibiose transport in via antiport (periplasm) (MELIBt3ipp)
   H+ [periplasm] + Melibiose [cytosol] => H+ [cytosol] + Melibiose [periplasm]
   Genes: ydeA [ECO26_2130]

319. Lactose transport via proton aniport (periplasm) (LCTSt3ipp)
   H+ [periplasm] + Lactose [cytosol] => H+ [cytosol] + Lactose [periplasm]
   Genes: setB [ECO26_3082] or setA [ECO26_0073] or ydeA [ECO26_2130]

320. Lactose transport via proton symport (periplasm) (LCTStpp)
   H+ [periplasm] + Lactose [periplasm] <=> H+ [cytosol] + Lactose [cytosol]
   Genes: lacY [ECO26_0379]

321. Spermidine transport via ABC system (periplasm) (SPMDabcpp), EC 3.6.3.31
   ATP [cytosol] + H2O [cytosol] + Spermidine [periplasm] => ADP [cytosol] + H+ [cytosol] + Phosphate [cytosol] + Spermidine [cytosol]
   Genes: (potA [ECO26_1643] and potB [ECO26_1642] and potC [ECO26_1457] and potD [ECO26_1456]) or (ydcS [ECO26_2039] and ydcT [ECO26_2040] and ydcU [ECO26_2041] and ydcV [ECO26_2042])

322. Spermidine transport out via proton antiport (periplasm) (SPMDt3pp)
   H+ [periplasm] + Spermidine [cytosol] => H+ [cytosol] + Spermidine [periplasm]
   Genes: mdtI [ECO26_2303] and mdtJ [ECO26_2304]

323. L-threonine transport via ABC system (periplasm) (THRabcpp)
   ATP [cytosol] + H2O [cytosol] + L-Threonine [periplasm] => ADP [cytosol] + H+ [cytosol] + Phosphate [cytosol] + L-Threonine [cytosol]
   Genes: livF [ECO26_4541] and livG [ECO26_4542] and livH [ECO26_4544] and livJ [ECO26_4547] and livM [ECO26_4543]

324. L-threonine efflux transport via proton antiport (periplasm) (THRt2pp)
   H+ [periplasm] + L-Threonine [cytosol] => H+ [cytosol] + L-Threonine [periplasm]
   Genes: rhtA [ECO26_0940] or rhtC [ECO26_4762]

325. L-threonine reversible transport via proton symport (periplasm) (THRt2rpp)
   H+ [periplasm] + L-Threonine [periplasm] <=> H+ [cytosol] + L-Threonine [cytosol]
   Genes: tdcC [ECO26_4221]

326. L-threonine  via sodium symport (periplasm) (THRt4pp)
   Sodium [periplasm] + L-Threonine [periplasm] => Sodium [cytosol] + L-Threonine [cytosol]
   Genes: sstT [ECO26_4192]

327. D-arabinose transport via proton symport (periplasm) (DARBt2rpp)
   D Arabinose [periplasm] + H+ [periplasm] <=> D Arabinose [cytosol] + H+ [cytosol]
   Genes: araE [ECO26_3914]

328. D-arabinose transport via proton antiport (periplasm) (DARBt3ipp)
   D Arabinose [cytosol] + H+ [periplasm] => D Arabinose [periplasm] + H+ [cytosol]
   Genes: ydeA [ECO26_2130]

329. D-arabinose transport via ABC system (periplasm) (DARBabcpp)
   D Arabinose [periplasm] + ATP [cytosol] + H2O [cytosol] => ADP [cytosol] + D Arabinose [cytosol] + H+ [cytosol] + Phosphate [cytosol]
   Genes: araF [ECO26_2750] and araG [ECO26_2749] and araH [ECO26_2748]